Relations of Homo sapiens MIR6894 in Comparative Toxicogenomics Database, through Pathway Commons

MIR6894 is affected by sodium arsenite [PMID 29207610].